# frizzled
KEGG ortholog K04690
Symbol: FZDN, fz3

## Pathways
mTOR signaling pathway (map04150)
Wnt signaling pathway (map04310)
Cadherin signaling (map04519)
Alzheimer disease (map05010)
Pathways of neurodegeneration - multiple diseases (map05022)

## Functional classification
KEGG Orthology (KO) > Brite Hierarchies > Protein families: signaling and cellular processes > G protein-coupled receptors
G protein-coupled receptors > Frizzled / Smoothened family

## Genes in model organisms
Drosophila melanogaster (fruit fly): fz3

## Cross-references
GO: 0042813

## References
Sato A et al. Dfrizzled-3, a new Drosophila Wnt receptor, acting as an attenuator of Wingless signaling in wingless hypomorphic mutants. Development 126:4421-30 (1999)
